# TyrR - Shewanellaceae

Organism: Shewanellaceae
Source: RegPrecise 3
Regulator type: Transcription factor
Regulation mode: activator
Genomes: Shewanella sp MR-4 (37 genes); Shewanella sp MR-7 (37 genes); Shewanella sp ANA-3 (37 genes); Shewanella oneidensis MR-1 (36 genes); Shewanella piezotolerans WP3 (33 genes); Shewanella denitrificans OS217 (38 genes); Shewanella frigidimarina NCIMB 400 (34 genes); Shewanella putrefaciens CN-32 (38 genes); Shewanella loihica PV-4 (27 genes); Shewanella baltica OS155 (38 genes); Shewanella amazonensis SB2B (37 genes); Shewanella sp W3-18-1 (38 genes); Shewanella woodyi ATCC 51908 (34 genes); Shewanella pealeana ATCC 700345 (34 genes); Shewanella sediminis HAW-EB3 (27 genes); Shewanella halifaxensis HAW-EB4 (33 genes)
Most common sites: GTGTAAATAAAAAGTGGCAT, TTGTAATCTTAACTTGACGC, TTGTAATATTTGCTTTACGT, GTGTAAACATAGATTTGCAC, ATGTAACAGTATCGTTCCAC, GTGGCAACAAGAATTGACAA

Regulated gene orthologs, most conserved first:
- brnQ (Branched-chain amino acid transport system carrier protein): 16 of 16 genomes (Shewmr4_0794, Shewmr7_3229, Shewana3_3332, SO_0949, swp_4229, Sden_0746, Sfri_0662, Sputcn32_0889, Shew_0769, Sbal_0842, Sama_2740, Sputw3181_3284, Swoo_0894, Spea_0804, Ssed_0892, Shal_0859)
- hmgC (Fumarylacetoacetase (EC 3.7.1.2)): 16 of 16 genomes (Shewmr4_2604, Shewmr7_2671, Shewana3_2778, SO_1670, swp_1653, Sden_2592, Sfri_1331, Sputcn32_1389, Shew_1438, Sbal_1487, Sama_2219, Sputw3181_2712, Swoo_1718, Spea_1451, Ssed_2927, Shal_1534)
- hmgB (Maleylacetoacetate isomerase (EC 5.2.1.2)): 16 of 16 genomes (Shewmr4_2603, Shewmr7_2670, Shewana3_2777, SO_1671, swp_1654, Sden_2591, Sfri_1332, Sputcn32_1390, Shew_1439, Sbal_1488, Sama_2218, Sputw3181_2711, Swoo_1719, Spea_1452, Ssed_2926, Shal_1535)
- tyrR (Transcriptional regulator of aromatic amino acid biosynthesis): 16 of 16 genomes (Shewmr4_2605, Shewmr7_2672, Shewana3_2779, SO_1669, swp_1652, Sden_2593, Sfri_1330, Sputcn32_1388, Shew_1437, Sbal_1486, Sama_2220, Sputw3181_2713, Swoo_1717, Spea_1450, Ssed_2928, Shal_1533)
- ldh (Leucine dehydrogenase (EC 1.4.1.9)): 16 of 16 genomes (Shewmr4_1598, Shewmr7_1673, Shewana3_1742, SO_2638, swp_1857, Sden_1823, Sfri_2265, Sputcn32_2238, Shew_1555, Sbal_2483, Sama_2067, Sputw3181_1771, Swoo_2710, Spea_2543, Ssed_1877, Shal_1711)
- phhA (Phenylalanine-4-hydroxylase (EC 1.14.16.1)): 16 of 16 genomes (Shewmr4_2607, Shewmr7_2674, Shewana3_2781, SO_1666, swp_1650, Sden_2595, Sfri_1328, Sputcn32_1386, Shew_1435, Sbal_1484, Sama_2222, Sputw3181_2715, Swoo_1715, Spea_1448, Ssed_2930, Shal_1531)
- phhB (Pterin-4-alpha-carbinolamine dehydratase (EC 4.2.1.96)): 16 of 16 genomes (Shewmr4_2606, Shewmr7_2673, Shewana3_2780, SO_1667, swp_1651, Sden_2594, Sfri_1329, Sputcn32_1387, Shew_1436, Sbal_1485, Sama_2221, Sputw3181_2714, Swoo_1716, Spea_1449, Ssed_2929, Shal_1532)
- ivdA (3-ketoacyl-CoA thiolase [isoleucine degradation] (EC 2.3.1.16)): 16 of 16 genomes (Shewmr4_2597, Shewmr7_2664, Shewana3_2771, SO_1677, swp_3387, Sden_1943, Sfri_1338, Sputcn32_1397, Shew_1667, Sbal_1495, Sama_1375, Sputw3181_2704, Swoo_3202, Spea_2783, Ssed_1473, Shal_2878)
- ivdB (Methylmalonate-semialdehyde dehydrogenase (EC 1.2.1.27)): 16 of 16 genomes (Shewmr4_2596, Shewmr7_2663, Shewana3_2770, SO_1678, swp_3386, Sden_1942, Sfri_1339, Sputcn32_1398, Shew_1668, Sbal_1496, Sama_1376, Sputw3181_2703, Swoo_3201, Spea_2782, Ssed_1474, Shal_2877)
- ivdC (Branched-chain acyl-CoA dehydrogenase (EC 1.3.99.12)): 16 of 16 genomes (Shewmr4_2595, Shewmr7_2662, Shewana3_2769, SO_1679, swp_3385, Sden_1941, Sfri_1340, Sputcn32_1399, Shew_1669, Sbal_1497, Sama_1377, Sputw3181_2702, Swoo_3200, Spea_2781, Ssed_1475, Shal_2876)
- ivdD (Enoyl-CoA hydratase [valine degradation] (EC 4.2.1.17) / Enoyl-CoA hydratase [isoleucine degradation] (EC 4.2.1.17)): 16 of 16 genomes (Shewmr4_2594, Shewmr7_2661, Shewana3_2768, SO_1680, swp_3384, Sden_1940, Sfri_1341, Sputcn32_1400, Shew_1670, Sbal_1498, Sama_1378, Sputw3181_2701, Swoo_3199, Spea_2780, Ssed_1476, Shal_2875)
- ivdE (3-hydroxyisobutyryl-CoA hydrolase (EC 3.1.2.4)): 16 of 16 genomes (Shewmr4_2593, Shewmr7_2660, Shewana3_2767, SO_1681, swp_3383, Sden_1939, Sfri_1342, Sputcn32_1401, Shew_1671, Sbal_1499, Sama_1379, Sputw3181_2700, Swoo_3198, Spea_2779, Ssed_1477, Shal_2874)
- ivdF (3-hydroxyisobutyrate dehydrogenase (EC 1.1.1.31)): 16 of 16 genomes (Shewmr4_2592, Shewmr7_2659, Shewana3_2766, SO_1682, swp_3382, Sden_1938, Sfri_1343, Sputcn32_1402, Shew_1672, Sbal_1500, Sama_1380, Sputw3181_2699, Swoo_3197, Spea_2778, Ssed_1478, Shal_2873)
- ivdG (3-hydroxyacyl-CoA dehydrogenase [isoleucine degradation] (EC 1.1.1.35)): 16 of 16 genomes (Shewmr4_2591, Shewmr7_2658, Shewana3_2765, SO_1683, swp_3381, Sden_1937, Sfri_1344, Sputcn32_1403, Shew_1673, Sbal_1501, Sama_1381, Sputw3181_2698, Swoo_3196, Spea_2777, Ssed_1479, Shal_2872)
- aceB (Malate synthase (EC 2.3.3.9)): 16 of 16 genomes (Shewmr4_2767, Shewmr7_2845, Shewana3_2943, SO_1483, swp_1433, Sden_1245, Sfri_1101, Sputcn32_1238, Shew_1275, Sbal_1316, Sama_2381, Sputw3181_2866, Swoo_1528, Spea_1290, Ssed_1414, Shal_1352)
- bkdA1 (Branched-chain alpha-keto acid dehydrogenase, E1 component, alpha subunit (EC 1.2.4.4)): 16 of 16 genomes (Shewmr4_2028, Shewmr7_1947, Shewana3_2131, SO_2339, swp_2606, Sden_1786, Sfri_1935, Sputcn32_1885, Shew_1925, Sbal_4508, Sama_1709, Sputw3181_2123, Swoo_2278, Spea_2246, Ssed_2329, Shal_2234)
- bkdA2 (Branched-chain alpha-keto acid dehydrogenase, E1 component, beta subunit (EC 1.2.4.4)): 16 of 16 genomes (Shewmr4_2027, Shewmr7_1948, Shewana3_2130, SO_2340, swp_2605, Sden_1787, Sfri_1936, Sputcn32_1886, Shew_1926, Sbal_4507, Sama_1710, Sputw3181_2122, Swoo_2279, Spea_2245, Ssed_2328, Shal_2233)
- bkdB (Dihydrolipoamide acyltransferase component of branched-chain alpha-keto acid dehydrogenase complex (EC 2.3.1.168)): 16 of 16 genomes (Shewmr4_2026, Shewmr7_1949, Shewana3_2129, SO_2341, swp_2604, Sden_1788, Sfri_1937, Sputcn32_1887, Shew_1927, Sbal_4506, Sama_1711, Sputw3181_2121, Swoo_2280, Spea_2244, Ssed_2327, Shal_2232)
- tyrB (Tyrosine aminotransferase (EC 2.6.1.42)): 16 of 16 genomes (Shewmr4_1921, Shewmr7_2057, Shewana3_1974, SO2406, swp_2486, Sden_1750, Sfri_2126, Sputcn32_2045, Shew_1951, Sbal_2067, Sama_1733, Sputw3181_1967, Swoo_2308, Spea_2070, Ssed_2301, Shal_2042)
- aroA (5-Enolpyruvylshikimate-3-phosphate synthase (EC 2.5.1.19)): 14 of 16 genomes (Shewmr4_1922, Shewmr7_2056, Shewana3_1975, SO_2404, Sden_1751, Sfri_2125, Sputcn32_2044, Shew_1952, Sbal_2068, Sama_1734, Sputw3181_1969, Swoo_2309, Spea_2071, Ssed_2300)
- liuR (Predicted transcriptional regulator LiuR of leucine degradation pathway, MerR family): 14 of 16 genomes (Shewmr4_2321, Shewmr7_2393, Shewana3_1673, SO_1898, swp_3441, Sden_2244, Sfri_2726, Sputcn32_1720, Sbal_2827, Sama_1363, Sputw3181_2305, Swoo_3222, Spea_2796, Shal_2901)
- liuA (Isovaleryl-CoA dehydrogenase (EC 1.3.99.10)): 14 of 16 genomes (Shewmr4_2322, Shewmr7_2394, Shewana3_1672, SO_1897, swp_3442, Sden_2245, Sfri_2727, Sputcn32_1719, Sbal_2828, Sama_1362, Sputw3181_2306, Swoo_3223, Spea_2797, Shal_2902)
- liuB (Methylcrotonyl-CoA carboxylase carboxyl transferase subunit (EC 6.4.1.4)): 14 of 16 genomes (Shewmr4_2323, Shewmr7_2395, Shewana3_1671, SO_1896, swp_3443, Sden_2246, Sfri_2728, Sputcn32_1718, Sbal_2829, Sama_1361, Sputw3181_2307, Swoo_3224, Spea_2798, Shal_2903)
- liuC (Methylglutaconyl-CoA hydratase (EC 4.2.1.18)): 14 of 16 genomes (Shewmr4_2324, Shewmr7_2396, Shewana3_1670, SO_1895, swp_3444, Sden_2247, Sfri_2729, Sputcn32_1717, Sbal_2830, Sama_1360, Sputw3181_2308, Swoo_3225, Spea_2799, Shal_2904)
- liuD (Methylcrotonyl-CoA carboxylase biotin-containing subunit (EC 6.4.1.4)): 14 of 16 genomes (Shewmr4_2325, Shewmr7_2397, Shewana3_1669, SO_1894, swp_3445, Sden_2248, Sfri_2730, Sputcn32_1716, Sbal_2831, Sama_1359, Sputw3181_2309, Swoo_3226, Spea_2800, Shal_2905)
- liuE (Hydroxymethylglutaryl-CoA lyase (EC 4.1.3.4)): 14 of 16 genomes (Shewmr4_2326, Shewmr7_2398, Shewana3_1668, SO_1893, swp_3448, Sden_2250, Sfri_2731, Sputcn32_1715, Sbal_2832, Sama_1358, Sputw3181_2310, Swoo_3227, Spea_2802, Shal_2907)
- pep3 (peptidase, M13 family): 14 of 16 genomes (Shewmr4_3179, Shewmr7_0787, Shewana3_0759, SO_3844, swp_3866, Sden_1089, Sputcn32_0791, Shew_2973, Sbal_0685, Sputw3181_3384, Swoo_0911, Spea_3177, Ssed_3509, Shal_3258)
- liuF (Succinyl-CoA:3-ketoacid-coenzyme A transferase subunit A (EC 2.8.3.5)): 13 of 16 genomes (Shewmr4_2327, Shewmr7_2399, Shewana3_1667, SO_1892, Sden_2251, Sfri_2732, Sputcn32_1714, Sbal_2833, Sama_1357, Sputw3181_2311, Swoo_3228, Spea_2803, Shal_2908)
- liuG (Succinyl-CoA:3-ketoacid-coenzyme A transferase subunit B (EC 2.8.3.5)): 13 of 16 genomes (Shewmr4_2328, Shewmr7_2400, Shewana3_1666, SO_1891, Sden_2252, Sfri_2733, Sputcn32_1713, Sbal_2834, Sama_1356, Sputw3181_2312, Swoo_3229, Spea_2804, Shal_2909)
- mdeA (Methionine gamma-lyase (EC 4.4.1.11)): 12 of 16 genomes (Shewmr4_2477, Shewmr7_2545, Shewana3_2643, SO_1812, swp_3243, Sden_2521, Sfri_1369, Sputcn32_1507, Sbal_1622, Sputw3181_2594, Spea_2664, Shal_2751)
- aceA (Isocitrate lyase (EC 4.1.3.1)): 12 of 16 genomes (Shewmr4_2766, Shewmr7_2844, Shewana3_2942, SO_1484, Sden_1246, Sfri_1102, Sputcn32_1239, Shew_1276, Sbal_1317, Sama_2380, Sputw3181_2865, Ssed_1415)
- emrD (multidrug resistance protein D): 9 of 16 genomes (Shewmr4_1936, Shewmr7_2040, Shewana3_1989, SO_2389, Sputcn32_2030, Sbal_2085, Sputw3181_1983, Swoo_2329, Ssed_2287)
- putA (Proline dehydrogenase (EC 1.5.99.8) (Proline oxidase) / Delta-1-pyrroline-5-carboxylate dehydrogenase (EC 1.5.1.12)): 9 of 16 genomes (Shewmr4_3122, Shewmr7_0850, Shewana3_0819, SO_3774, Sputcn32_3099, Sbal_3458, Sama_2676, Sputw3181_0845, Ssed_3846)
- pepD (Aminoacyl-histidine dipeptidase (Peptidase D) (EC 3.4.13.3)): 9 of 16 genomes (swp_1180, Sputcn32_0954, Shew_2852, Sbal_0940, Sama_2519, Sputw3181_3222, Swoo_3603, Spea_3091, Shal_3175)
- tdo (tryptophan 2,3-dioxygenase): 8 of 16 genomes (Shewmr4_0294, Shewmr7_3725, Shewana3_0294, SO_4414, Sden_3451, Sputcn32_0406, Sbal_0303, Sputw3181_0260)
- kyn (kynureninase (tryptophan degradation)): 8 of 16 genomes (Shewmr4_0295, Shewmr7_3724, Shewana3_0295, SO_4413, Sden_3452, Sputcn32_0407, Sbal_0304, Sputw3181_0261)
- SO1117 (peptidase M17, leucyl aminopeptidase): 8 of 16 genomes (swp_1181, Sputcn32_0955, Shew_2851, Sbal_0941, Sama_2518, Sputw3181_3221, Swoo_3602, Spea_3090)
- aprE (Alkaline serine protease): 6 of 16 genomes (Shewmr4_1390, Shewmr7_1455, Shewana3_1443, swp_3159, Sden_1409, Sfri_2692)
- Sfri_3409 (hypothetical protein): 6 of 16 genomes (swp_0181, Sfri_3409, Shew_3626, Spea_0139, Ssed_4363, Shal_4179)
- Sfri_3410 (transcriptional regulator, XRE family protein): 6 of 16 genomes (swp_0180, Sfri_3410, Shew_3627, Spea_0138, Ssed_4364, Shal_4180)
- prlC (Oligopeptidase A (EC 3.4.24.70)): 4 of 16 genomes (SO_4699, Sputcn32_0087, Sama_3546, Sputw3181_3978)
- ipdC (Indole-3-pyruvate decarboxylase (EC 4.1.1.74)): 4 of 16 genomes (Sden_1376, Shew_3635, Sama_1025, Ssed_0171)
- aprE2 (Cold-active alkaline serine protease (EC 3.4.21.62)): 3 of 16 genomes (Shewmr4_2570, Shewmr7_2637, Shewana3_2745)
- pep1 (Alkaline serine exoprotease A precursor (EC 3.4.21.-)): 3 of 16 genomes (Sden_1016, Sbal_3200, Swoo_2373)
- omp2 (putative TonB-dependent outer membrane receptor): 3 of 16 genomes (Sden_2931, Sfri_3096, Swoo_3992)
- omp1 (TonB-dependent receptor): 1 of 16 genomes (Sama_2026)
- pep4 (prolyl oligopeptidase family protein): 1 of 16 genomes (Sama_2025)
- pep2 (peptidase M4 thermolysin): 1 of 16 genomes (Sama_1201)

Biological process: Amino acid utilization
Effector: Tyrosine; Phenylalanine
Regulator family: TyrR
